PRRs involved in detecting flaviviruses
How Flaviviruses Activate and Suppress the Interferon Response. Jorge L. Muñoz-Jordán, et al. Viruses. 2010 Feb;2(2):676-691. PMC3185611, F1

PRRs involved in detecting flaviviruses. Dashed line indicates cell type and/or context-dependent blockade of pathway.

Text mining of the figure suggests these Homo sapiens genes: IFNA1, TLR3, TRAF6, TRAF3, IRF3
